ALDH1L2 (aldehyde dehydrogenase 1 family, member L2)
Signalling relations curated in SPIKE. Organism: Homo sapiens.

- Interacts with: MYO3A